MNXR169713: crotonobetainyl-CoA reductase

Reaction: oxidized [electron-transfer flavoprotein] (MNXM1090203) + 4-(trimethylamino)butanoyl-CoA (MNXM738399) = reduced [electron-transfer flavoprotein] (MNXM1090204) + crotonobetainyl-CoA (MNXM732837)
Not balanced or not checked.
Compounds:
- oxidized [electron-transfer flavoprotein] (MNXM1090203; rheaG:10685)
- 4-(trimethylamino)butanoyl-CoA (MNXM738399; chebi:61513), C28H46N8O17P3S, charge -3, SMILES CC(C)(COP(=O)([O-])OP(=O)([O-])OC[C@H]1O[C@@H](N2C=NC3=C2N=CN=C3N)[C@H](O)[C@@H]1OP(=O)([O-])[O-])[C@@H](O)C(=O)NCCC(=O)NCCSC(=O)CCC[N+](C)(C)C
- reduced [electron-transfer flavoprotein] (MNXM1090204; rheaG:10686)
- crotonobetainyl-CoA (MNXM732837; chebi:60933), C28H44N8O17P3S, charge -3, SMILES CC(C)(COP(=O)([O-])OP(=O)([O-])OC[C@H]1O[C@@H](N2C=NC3=C2N=CN=C3N)[C@H](O)[C@@H]1OP(=O)([O-])[O-])[C@@H](O)C(=O)NCCC(=O)NCCSC(=O)/C=C/C[N+](C)(C)C
EC numbers: 1.3.8.13 (crotonobetainyl-CoA reductase)

The same reaction in each source database:
- Rhea 51584: 4-(trimethylamino)butanoyl-CoA + oxidized [electron-transfer flavoprotein] + H(+) = crotonobetainyl-CoA + reduced [electron-transfer flavoprotein]
